MNXR171040: reaction in the MetaNetX namespace

Reaction: H(+) + (4Z,7Z,10Z,13Z,16Z,19Z)-docosahexaenoate + glycerol = 1-(4Z,7Z,10Z,13Z,16Z,19Z-docosahexaenoyl)-glycerol + H2O
Mass and charge balanced.
Compounds:
- H(+) (MNXM1; mnx:PROTON), H, charge 1, SMILES [H+]
- (4Z,7Z,10Z,13Z,16Z,19Z)-docosahexaenoate (MNXM7161; chebi:77016), C22H31O2, charge -1, SMILES CC/C=C\C/C=C\C/C=C\C/C=C\C/C=C\C/C=C\CCC(=O)[O-]
- glycerol (MNXM89612; chebi:17754), C3H8O3, charge 0, SMILES OCC(O)CO
- 1-(4Z,7Z,10Z,13Z,16Z,19Z-docosahexaenoyl)-glycerol (MNXM746747; chebi:142500), C25H38O4, charge 0, SMILES CC/C=C\C/C=C\C/C=C\C/C=C\C/C=C\C/C=C\CCC(=O)OCC(O)CO
- H2O (WATER; mnx:WATER), H2O, charge 0, SMILES [H]O[H]

The same reaction in each source database:
- Rhea 58092: 1-(4Z,7Z,10Z,13Z,16Z,19Z-docosahexaenoyl)-glycerol + H2O = (4Z,7Z,10Z,13Z,16Z,19Z)-docosahexaenoate + glycerol + H(+)
